Technetium Tc 99m pentetate (USP)
KEGG drug D06042
Also called: Human serum albumin diethylenetriamine pentaacetic acid technetium (99mTc)

[Properties]
- Formula: C14H18N3O10. Tc. Na
- Exact mass: 509.9952
- Mol weight: 509.30

[Efficacy]
- Diagnostic aid, Radioactive agent

[Classification]
- Anatomical Therapeutic Chemical (ATC) classification > V VARIOUS > V09 DIAGNOSTIC RADIOPHARMACEUTICALS > V09G CARDIOVASCULAR SYSTEM > V09GA Technetium (99mTc) compounds > V09GA04 Technetium (99mTc) human albumin
- Therapeutic category of drugs in Japan > 4  Agents affecting cellular function > 43  Radioactive drugs > 430  Radioactive drugs > 4300  Radioactive drugs

[Comment]
- Component of DTPA kit (TN)
- Therapeutic category: 4300
- ATC code: V09GA04
- Chemical structure group: DG01192
- Product (DG01192): D08762<JP> D06042<JP/US> D08759<JP>

[Cross-references]
- CAS: 65454-61-7
- PubChem: 47207700
- LigandBox: D06042
